Automatic matches of the figure's words to Homo sapiens gene names (unchecked): CTLA4, CD48, FYN, CD28, LCK, GRB2, LAT, CBL, ITK, BCL10, CDK4

Caption: Human T cell receptor signaling pathway (KEGG database [], hsa04660). The genes belonging to the proteins highlighted in red were identified in selection signals specific for Balusha. All involved proteins are displayed in a light green box.
Paper: Capturing Genetic Diversity and Selection Signatures of the Endangered Kosovar Balusha Sheep Breed. Olusegun O. Adeniyi, et al. Genes (Basel). 2022 May;13(5):866. PMC9140571, F9
Pathway figure: Capturing Genetic Diversity and Selection Signatures of the Endangered Kosovar Balusha Sheep Breed
